Text mining of the figure suggests these Homo sapiens genes: FSHR, IGF1R, PTEN, VEGFA, CCND1, CCND2, IGF1
Text mining of the figure suggests these Mus musculus genes: Gy, Fshr, Igf1r, Pten, Vegfa, Ccnd1, Ccnd2, Igf1

Caption: MicroRNA induced by FSH at spermiogenesis. A microRNA network superimposes on the protein network induced by FSH. Here are shown some microRNAs whose expression is altered upon in vivo FSH suppression, i.e., miR-23b, miR-30c and miR-30d, mir-20a and miR-217, as reported in Nicholls et al. (). miR-30c and miR-30d target the IGF-1 system, as well as the PI3K pathway. According to Khan et al. (), PI3K is activated directly by FSH in the prepubertal rat, and indirectly, through the IGF1-R, in the neonate. miR-23b could impair the post-transcriptional regulation of PTEN induced by FSH (Dupont et al., ), and could potentially target Cyclin D1. Whether FSH regulates Cyclin D1 at the transcriptional or post-transcriptional level is not known yet.
Paper: Integrating microRNAs into the complexity of gonadotropin signaling networks. Kelly León, et al. Front Cell Dev Biol. 2013;1:3. PMC4206998, F2
Pathway figure: MicroRNA induced by FSH at spermiogenesis
